Relations of Homo sapiens estrone 3-sulfate(1-) in HumanCyc, through Pathway Commons
Pathway Commons derived these pairs by rule from the database's reactions. Any PMIDs belong to those reactions, and may not test the pair.

estrone 3-sulfate(1-) is produced from 3'-phosphonato-5'-adenylyl sulfate(4-) [PMID 8185618, 11535246]; estrone [PMID 8185618, 11535246].